MNXR204308: reaction in the MetaNetX namespace

Reaction: UDP + bilirubin IXalpha bis-beta-D-glucuronoside = UDP-alpha-D-glucuronate + mono(glucosyluronic acid)bilirubin(2-)
Mass and charge balanced.

The same reaction in each source database:
- VMH BIDGLCURr: mono(glucosyluronic acid)bilirubin(2-) + UDP-D-glucuronate => bis(beta-glucosyluronate)bilirubin + UDP
